Ganglioside GP1
===============

SwissLipids class SLM:000489937.
Abbreviation: GP1
Parent class: Ganglioside
SMILES: O[C@H](*)[C@H](CO[*])NC(*)=O
ChEBI: CHEBI:88060
Lipid structures in the class: 130